Caption: Model of enzymatic activities detected at replication forks arrested by (A) UV-induced damage or (B) inactivation of DnaB(Ts). (A) (i) Following UV irradiation, the leading-strand polymerase is blocked at the site of a lesion. (ii) RecF (F), RecO (O), and RecR (R) load RecA (A) at the arrested site, limiting the nascent DNA degradation by the RecQ helicase (Q) and RecJ nuclease (J). (iii) Processing by the RecF pathway genes restores the region to a form that allows repair enzymes to remove the blocking lesion. (iv) Replication can then resume once the replication holoenzyme is reloaded. (B) (i) Inactivation of DnaB(Ts) arrests DNA synthesis. (ii) RecF, RecO, and RecR load RecA at the arrested site, limiting the nascent DNA degradation by the RecQ helicase and RecJ nuclease. (iii) Extensive degradation by exonuclease I (ExoI), a 3′-5′ exonuclease, occurs on the nascent leading-strand DNA. (iv) The amount of degradation leads to further breakdown and possible collapse of the replication fork, requiring recombination in order to restore the replication fork.
Paper: Inactivation of the DnaB Helicase Leads to the Collapse and Degradation of the Replication Fork: a Comparison to UV-Induced Arrest . Jerilyn J. Belle, et al. J Bacteriol. 2007 Aug;189(15):5452-5462. PMC1951839, F6
Pathway figure: Model of enzymatic activities detected at replication forks arrested by (A) UV-induced damage or (B) inactivation of DnaB(Ts)
